A KEGG ortholog group

Reactions catalysed:
  ATP + 2-Succinylbenzoate + CoA <=> AMP + Diphosphate + 2-Succinylbenzoyl-CoA (R04030)

Pathways:
  Ubiquinone and other terpenoid-quinone biosynthesis (map00130)
  Metabolic pathways (map01100)
  Biosynthesis of secondary metabolites (map01110)
  Biosynthesis of cofactors (map01240)

Modules:
  Menaquinone biosynthesis, chorismate (+ polyprenyl-PP) => menaquinol (M00116)
  Phylloquinone biosynthesis, chorismate (+ phytyl-PP) => phylloquinol (M00932)

Functional classification:
  Enzymes > 6. Ligases > 6.2  Forming carbon-sulfur bonds > 6.2.1  Acid-thiol ligases > 6.2.1.26  this ortholog

This ortholog is o-succinylbenzoate---CoA ligase.
KEGG ortholog K01911
Symbol: menE
EC: 6.2.1.26

Genes in model organisms:
  Escherichia coli K-12 MG1655: menE
  Bacillus subtilis subsp. subtilis 168: menE
  Mycobacterium tuberculosis H37Rv: menE
  Synechocystis sp. PCC 6803: menE

Cross-references:
  COG: COG0318
  GO: 0008756

References:
  Sharma V et al. Menaquinone (vitamin K2) biosynthesis: localization and characterization of the menE gene from Escherichia coli. Gene 168:43-8 (1996) PMID:8626063
